CellML model, repository biosimulations/biosimulations-physiome: Limit cycle models for circadian rhythms based on transcriptional regulation in Drosophila and Neurospora

Publication: PMID 10643740

This is an import for the model "leloup_1999_1.1model.cellml". It is used to define a reoccuring structure within the model and may be used for multiple equations in the model. This file is known to run only in OpenCell in conjunction with the base file.
The original paper reference is cited below:
Limit Cycle Models for Circadian Rhythms Based on Transcriptional Regulation in Drosophila and Neurospora, Jean-Christophe Leloup, Didier Gonze, and Albert Goldbeter, 1999, Journal of Biological Rhythms, 14, 433-448. PubMed ID: 10643740

Component interface
  Yt = Y0 + Y1 + Y2 + C + CN